# PDPK1

Organism: Arabidopsis thaliana
Source: iPTMnet
Note: the organism is that of the substrates

Substrates (phosphorylation sites) (2):
- PK1 (protein-serine kinase 1): S290 (UniProt); PMID 16377759
- PDK1 (3'-phosphoinositide-dependent protein kinase 1): T176 (RLIMS-P); T211 (UniProt); PMID 16125835
